Organism: Homo sapiens

Causal relations, from stimulus to outcome:
1. FCER1A (High affinity immunoglobulin epsilon receptor subunit alpha) is a component of FCER1 (complex).
  Evidence (PMID 16470226; Homo sapiens, mast cell): FcepsilonRI is a tetrameric receptor that comprises an alpha-chain, which is responsible for binding IgE, as well as a beta-chain and a disulphide-linked gamma-chain homo dimer, which are responsible for initiating signalling.
2. FCER1G (High affinity immunoglobulin epsilon receptor subunit gamma) is a component of FCER1G/FCER1G (complex).
  Evidence (PMID 16470226; Homo sapiens, mast cell): FcepsilonRI is a tetrameric receptor that comprises an alpha-chain, which is responsible for binding IgE, as well as a beta-chain and a disulphide-linked gamma-chain homo dimer, which are responsible for initiating signalling.
3. MS4A2 (High affinity immunoglobulin epsilon receptor subunit beta) is a component of FCER1 (complex).
  Evidence (PMID 16470226; Homo sapiens, mast cell): FcepsilonRI is a tetrameric receptor that comprises an alpha-chain, which is responsible for binding IgE, as well as a beta-chain and a disulphide-linked gamma-chain homo dimer, which are responsible for initiating signalling.
4. FCER1G/FCER1G (complex: FCER1G) is a component of FCER1 (complex).
  Evidence (PMID 16470226; Homo sapiens, mast cell): FcepsilonRI is a tetrameric receptor that comprises an alpha-chain, which is responsible for binding IgE, as well as a beta-chain and a disulphide-linked gamma-chain homo dimer, which are responsible for initiating signalling.
5. FCER1 (complex: MS4A2, FCER1G/FCER1G, FCER1A) up-regulates SRC_kinase_family (protein family) (indirect).
  Evidence (PMID 16470226; Homo sapiens, mast cell): It is clear that these initial signalling events involve coalescence of the aggregated receptors with specialized microdomains of the plasma membrane known as lipid rafts9, activation of SRC-family kinases and, subsequently, tyrosine phosphorylation of the receptor subunits
6. SRC_kinase_family (protein family: LCK, FYN, YES1, LYN, HCK, FGR, SRC, FRK, BLK) up-regulates Degranulation (phenotype) (indirect).
  Evidence (PMID 16470226; Homo sapiens): So, the association of aggregated FcεRI with the preferentially activated LYN in lipid rafts might be sufficient to shift the equilibrium of FcεRI from a nonphosphorylated state to a phosphorylated state, thereby initiating FcεRI-mediated degranulation
7. Degranulation (phenotype) up-regulates the quantity of IL5 (indirect).
  Evidence (PMID 17259966; Homo sapiens, mast cell): The array of mediators released by human mast cells is enormous and explains how mast cells can be involved in so many different physiological and pathophysiological functions. Of particular relevance [...] cytokines, such as IL-3 -basophil recruitment and activation-, IL-5 -eosinophil recruitment and activation- and IL-13 -induction of IgE synthesis by B cells.
8. Degranulation (phenotype) up-regulates the quantity of IL6 (indirect).
  Evidence (PMID 24232182; Homo sapiens, mast cell): Particularly, damage-activated mast cells almost instantly begin to secrete TNFa, histamine and tryptase and then initiate the de novo synthesis of other cytokines, such as interleukin (IL)6
9. Degranulation (phenotype) up-regulates the quantity of TNF (indirect).
  Evidence (PMID 24232182; Homo sapiens, mast cell): Particularly, damage-activated mast cells almost instantly begin to secrete TNFa, histamine and tryptase and then initiate the de novo synthesis of other cytokines, such as interleukin (IL)6
10. TNF (Tumor necrosis factor) increases the expression of IL6 by transcriptional regulation (indirect).
  Evidence (PMID 32446778; Homo sapiens; doi: 10.1016/j.cytogfr.2020.05.003): Interleukin-6 (IL-6) deserves a more extensive discussion in view of its involvement in the coronavirus-induced cytokine storm. The production of this cytokine is increased by IL-1β and tumor necrosis factor (TNF- α)

Genes: BLK, FCER1A, FCER1G, FGR, FRK, FYN, HCK, IL5, IL6, LCK, LYN, MS4A2, SRC, TNF, YES1

Pathway: Mast cell: FCERI
SIGNOR pathway: SIGNOR-MastFCERI

Mast-cell activation mediated by the high-affinity receptor for IgE (Fc epsilon RI) is considered to be an important event in the release of mediators by these cells. The degranulation is dependent on this signaling pathway, and involves SRC protein family, which associates with FCeR and leads to the degranulation process.